Anti-Mullerian Hormone
Homo sapiens, Comparative Toxicogenomics Database, MeSH D054304

Effects on cell and tissue processes:
- [Tobacco Smoke Pollution results in increased negative regulation of anti-Mullerian hormone signaling pathway] which results in decreased abundance of Anti-Mullerian Hormone, in Serum (PMID 36049621)
